# GLUCOSINOLATE_BIOSYNTHESIS_FROM_HEXAHOMOMETHIONINE

Organism: Arabidopsis thaliana
Source: PlantGSEA

glucosinolate biosynthesis from hexahomomethionine

Genes (14):
- FMO GS-OX2 (flavin-monooxygenase glucosinolate S-oxygenase 2)
- FMO GS-OX1 (flavin-monooxygenase glucosinolate S-oxygenase 1)
- CYP79F2 (cytochrome P450, family 79, subfamily F, polypeptide 2)
- SOT18 (desulfo-glucosinolate sulfotransferase 18)
- FMO GS-OX3 (flavin-monooxygenase glucosinolate S-oxygenase 3)
- UGT74B1 (UDP-glucosyl transferase 74B1)
- SOT17 (sulfotransferase 17)
- FMO (Flavin-binding monooxygenase family protein)
- FMO GS-OX4 (flavin-monooxygenase glucosinolate S-oxygenase 4)
- FMO GS-OX5 (flavin-monooxygenase glucosinolate S-oxygenase 5)
- SOT16 (sulfotransferase 16)
- CYP83A1 (cytochrome P450, family 83, subfamily A, polypeptide 1)
- SUR1 (Tyrosine transaminase family protein)
- CYP79F1 (cytochrome p450 79f1)

Collection: other
